Caption: Under the unstressed condition, p53 is ubiquitylated by MDM2 and other E3 ligases and subsequently degraded by the proteasome machinery. Under stressed conditions, p53 is activated and post-translationally modified. Some of these modifications prevent p53 from E3-mediated degradation and increase the steady-state levels of p53. Activated p53 binds to chromatin and regulates transcription of its targets, which mediates various cellular functions of p53. These cellular functions are thought to contribute to the tumor suppressive function of p53. Red lollipops: post-translational modifications (PTMs); Blue beads on a string: nucleosomes.
Paper: Current Developments of Targeting the p53 Signaling Pathway for Cancer Treatment. Jing Huang. Pharmacol Ther. ;220:107720-107720. PMC7969395, F1
Pathway figure: Schematic showing the p53 signaling pathway under unstressed and stressed conditions
